# superoxide oxidase
KEGG ortholog K12262
Symbol: cybB
EC: 1.10.3.17

Functional classification
- KEGG Orthology (KO) > Not Included in Pathway or Brite > Unclassified: metabolism > Enzymes with EC numbers
- Enzymes > 1. Oxidoreductases > 1.10  Acting on diphenols and related substances as donors > 1.10.3  With oxygen as acceptor > 1.10.3.17  superoxide oxidase

Genes in model organisms
- Escherichia coli K-12 MG1655: cybB
- Pseudomonas aeruginosa PAO1: PA0918

Cross-references
- COG: COG3038

References
- Lundgren CAK et al. Scavenging of superoxide by a membrane-bound superoxide oxidase. Nat Chem Biol 14:788-793 (2018) doi:10.1038/s41589-018-0072-x
